Organism: Caldicellulosiruptor saccharolyticus (strain ATCC 43494 / DSM 8903 / Tp8T 6331)

Member: Uronate isomerase, gene uxaC (Csac_1949), UniProt A4XKU9, EC 5.3.1.12
  D-glucuronate = D-fructuronate [RHEA:13049]
  aldehydo-D-galacturonate = keto-D-tagaturonate [RHEA:27702]
  Evidence for the pathway: by sequence model

Pathway: pentose and glucuronate interconversion (carbohydrate metabolism) in Caldicellulosiruptor saccharolyticus (strain ATCC 43494 / DSM 8903 / Tp8T 6331).
